Verapamil
Oryctolagus cuniculus, Comparative Toxicogenomics Database, MeSH D014700

Verapamil results in decreased activity of protein:
- HCN4 (PMID 19498275)

Interactions in context:
- CYP3A4 protein affects the metabolism of Verapamil (PMID 16013069)
- naringin inhibits the reaction [CYP3A4 protein affects the metabolism of Verapamil] (PMID 16013069)

Effects on cell and tissue processes:
- Verapamil results in decreased inward rectifier potassium channel activity, in Heart Ventricles, Muscle Cells, Cells, Cultured (PMID 30561737)
- Verapamil results in decreased negative regulation of calcium ion transmembrane transport via high voltage-gated calcium channel, in Heart Ventricles, Muscle Cells, Cells, Cultured (PMID 30561737)
- Verapamil results in increased negative regulation of inward rectifier potassium channel activity, in Heart Ventricles, Muscle Cells, Cells, Cultured (PMID 30561737)
- Verapamil results in decreased vasodilation, in Femoral Artery (PMID 1953605)
